# GPCR;Other
Organism: Homo sapiens
Source: Almen2009, classes

Members (4):
GPR107, SLC52A1, SLC52A2, SLC52A3